Cyclic Metronomic Chemotherapy for Pediatric Tumors: Six Case Reports and a Review of the Literature
Cyclic Metronomic Chemotherapy for Pediatric Tumors: Six Case Reports and a Review of the Literature. Benjamin Carcamo, et al. J Clin Med. 2022 May;11(10):2849. PMC9144744, F5

Schematic of future planned studies for pediatric cases eligible for metronomic chemotherapy. Proteomic and metabolic pathway analysis, where feasible, will be used to determine eligibility of patients to receive specific tyrosine kinase inhibitor (TKI) therapy coupled with metronomic chemotherapy, which involves alternating cycles of metronomic etoposide with metronomic cyclophosphamide. Patients not selected or not eligible for TKI-based therapies will receive valproic acid (VA) and celecoxib with metronomic chemotherapy as outlined in this manuscript.
